Organism: Escherichia coli K-12
Assembly: Heteroheptamer

Components:
1. tonB (Protein TonB, UniProt P02929), 1 copy
2. exbB (Biopolymer transport protein ExbB, UniProt P0ABU7), 6 copies
3. exbD (Biopolymer transport protein ExbD, UniProt P0ABV2), 3 copies
4. cirA (Colicin I receptor, UniProt P17315), 1 copy

PDB structures: 5sv1, 5zfu, 5zfv, 5zfp
Evidence: biological system reconstruction evidence based on inference from background scientific knowledge used in manual assertion (ECO:0005547)
References: PMID 2139424, PMID 20420522, PMID 17464289

Complex: Ferric-catecholate outer membrane transporter complex
Complex Portal accession: CPX-3577
Also called: Iron (III) hydroxamate ABC transporter; Colicin I receptor complex

A member of the TonB-dependent transporter family (TBDTs) which binds and then transports Fe3+ complexed to linear catecholates, such as dihydroxybenzoyl, across the outer membrane. Catecholate transport requires an outer membrane receptor (cirA), which is relatively specific for its ligand. The ligand-bound receptor then physically interacts with the TonB protein. TBDTs are energy-dependent gated channels that usually transport large metal complexes which cannot fit through porins, and are too scarce to enter by mass-action-driven transport. Energy-dependent uptake through TBDTs requires interaction with TonB in complex with exbB and exbD in the inner membrane, ExbBD. TonB undergoes rapid energized movement driven by ExbBD which harvests the electrochemical force from the electrochemical proton gradient created by the proton gradient across the inner membrane and convert it into rotational motion. Hence, tonB may pull or twist the N-termini of TBDTs to promote transport of substrates into the periplasm. ATP-binding-cassette (ABC) transporters subsequently move the ferric-catecholate (Fe3+) through the periplasm and inner membrane. The complex has also implicated in the uptake of catechol‐substituted cephalosporins and is used by Group B colicins (E. coli‐specific bacteriocins) to bind and cross the outer membrane.

Properties: The lumen of cirA, a 22-stranded beta-barrel outer membrane protein, is blocked by an N-terminal plug, or cork, domain preventing passive transit of ferric-catecholate. The binding of a ferric-catecholate induces an allosteric rearrangement of the plug domain, releasing a conserved motif, the Ton-box into the periplasmic space, where it forms a 1:1 complex. The transmembrane helix at the N-terminus of TonB forms a complex with exbB and exbD, which form the proton channel that energizes uptake through TonB. Pentameric and hexameric exbB complexes coexist in detergent micelles and within lipid bilayers, and the ratio of the hexamer to the pentamer increases with pH, similar to the pH dependence of the macroscopic channel conductance. This, and the channel volume of the respective assemblies suggests that the pentamer is less active and the hexamer more active.

Gene Ontology: membrane (GO:0016020); transmembrane transporter complex (GO:1902495); ferric iron binding (GO:0008199); high-affinity ferric iron transmembrane transporter activity (GO:0015092); ferric iron transmembrane transporter activity (GO:0015091); ATPase-coupled ferric-hydroxamate transmembrane transporter activity (GO:0015625); cellular iron ion homeostasis (GO:0006879)